Isoproterenol (part 1 of 2)
Mus musculus, Comparative Toxicogenomics Database, MeSH D007545

Isoproterenol results in increased expression of mRNA:
- Abca1, Abcb1a, Abcc4, Abcg2, Abhd4, Abi3, Ablim3, Ace2, Acer2, Adam22, Adamtsl2, Adamtsl4, Adgrd1, Adgrf5, Adgrl4, Adh1, Agt, Ahcy, Ahnak2, Ahsg, Akap13, Alpk2, Anxa1, Aoc3, Aox1, Apod, Appbp2, Appl2, Arhgap12, Arhgap20, Arhgap24, Arid4b, Arid5b, Arl4a, Arrdc2, Arrdc3, Asb11, Ascc3, Aspn, Atad2, Atp10d, Atp8b1, Atxn10, Bcl2l1, Bdh1, Bicd1, Bmal1, Bnip3, Brwd1, Bsdc1, C3, C4b, Calr3, Camk2b, Capn10, Ca4, Carmil1, Cat, Cblb, Ccdc80, Ccdc85a, Ccl6, Ccl9, Ccn2, Ccnd3, Cd14, Cd163, Cd302, Cdc37l1, Cdc42ep4, Cdh11, Cdo1, Cds2, Cdv3, Cdyl, Cebpd, Cebpg, Cep192, Cfh, Chac1, Chil3, Chka, Cilp, Cited2, Clca1, Clec1a, Clec2d, Clec4d, Clec4n, Clic5, Clip1, Clu, Cnksr1, Cnksr3, Cobll1, Col5a2, Corin, Cp, Cpne8, Crb1, Crbn, Crlf1, Csdc2, Csf2rb, Csf2rb2, Cthrc1, Ctnnal1, Ctps2, Ctsl, Cul4b, Cuzd1, Cxcl13, Cyp1b1, Cyp2b10, Cysltr1, Dcn, Dct, Dennd4a, Dffb, Diaph2, Dio2, Dixdc1, Dnttip2, Dock10, Dock9, Dpep1, Dpp7, Dtx4, Dusp4, Ecm1, Ednra, Efhd2, Egfr, Eif1a, Ell2, Elovl1, Enc1, Entpd1, Eps8, Errfi1, Etf1, Ezh1, F13a1, Fam110d, Fam117b, Fas, Fbln2, Fbxl20, Fbxo31, Fbxo32 (PMID 20003209)
- Fcgr2b, Fcgr3, Fcgr4, Fetub, Fgfr3, Fkbp5, Flt1, Fmo1, Fmo2, Fn1, Foxo3, Fry, Ftl1, Ftl2-ps, Gabarapl1, Galnt15, Gas5, Gbp6, Gclm, Gcnt2, Gda, Gfpt2, Ggt5, Gigyf2, Glul, Gng2, Gns, Gpihbp1, Gpnmb, Gpr160, Ackr5, Gpx3, Grina, Grk5, Gtf2a1, H19, H1f2, H1f4, H3c3, Harbi1, Heatr5b, Heca, Heph, Herpud1, Herpud2, Hexa, Hfe, Hipk1, Hipk3, Hmox1, Hspa1l, Htra3, Icam1, Ifi203, Ifi205, Ifrd1, Ift74, Igf1r, Igf2bp2, Il17rd, Il4ra, Inhbb, Ints3, Irak3, Irs1, Itgbl1, Itih3, Itih4, Jade2, Kank3, Kcna5, Kcnh6, Kcnt2, Klf15, Klf3, Klhl2, Klhl24, Klhl7, Lbp, Lgals3, Pirb, Limd1, Lin7a, Litaf, Lonrf3, Lox, Lrg1, Lrrc52, Lrrc58, Lrrc8c, Lsm14a, Ltbp2, Ly6a, Ly6c1, Lyve1, Maff, Man1a, Man2a1, Map7, Marchf7, Mbd1, Mbd5, Mcf2l, Mfap5, Mgp, Mgst1, Mib1, Mknk2, Mmp11, Mmrn1, Mospd2, Mpp7, Mrc1, Ms4a4d, Ms4a6b, Ms4a6d, Msr1, Mt1, Mtch2, Mustn1, Myc, Mylip, Myo5a, Myot, Myrip, N4bp2l1, Ndrg1, Neb, Nfil3, Nfkbia, Nfkbiz, Ninj1, Noct, Notch4, Nxt2, Oga, Omd, P3h2, Pacrg, Papss2, Pcmtd2, Pde7a, Pdgfd, Pdk1, Peg3, Pex12, Pgm2l1, Phf3, Phka1, Phyhd1 (PMID 20003209)
- Picalm, Pik3r1, Pim3, Pir, Plagl1, Plcb4, Pld1, Pnp, Pnpla7, Popdc3, Postn, Ppfibp1, Ppfibp2, Ppil6, Ppip5k2, Ppm1e, Ppp1r15a, Prg4, Psip1, Pten, Ptgds, Ptgs1, Pth1r, Ptp4a1, Ptpn11, Ptpn12, Ptprf, Ptx3, R3hdm1, Rab27a, Rab4a, Rad52, Ranbp9, Raph1, Rasd1, Rasgef1b, Rasl10a, Rassf4, Rbl2, Rbm33, Rbp7, Rhoj, Rhou, Rnase4, Rnf103, Rnf128, Rnf144b, Ro60, Ddi2, Rsf1, Saa3, Sbno2, Scara5, Scarb2, Scgb3a1, Scn3a, Scn7a, Scpep1, Sema3g, Sema5a, Serinc3, Serpina3c, Serpina3m, Serping1, Sesn1, Setdb2, Sgms1, Sh3d19, Shroom2, Six4, Slc10a6, Slc25a30, Slc2a1, Slc40a1, Slc43a3, Slc45a3, Slco3a1, Smap1, Smarca1, Smc5, Smurf2, Snhg1, Sorbs1, Sorbs3, Sox17, Spag9, Sphk1, Spns2, Spock2, Spp1, Spsb1, Sptlc2, Sqstm1, St7l, St8sia6, Stard5, Stc1, Ston1, Stx3, Sult1a1, Syk, Syn2, Syt12, Tacc2, Tax1bp1, Tbc1d15, Tbk1, Tbl1xr1, Tcf23, Tcn2, Tecrl, Tfdp2, Tgm2, Thbs2, Timp1, Timp4, Tinagl1, Tle1, Tlr13, Tlr4, Tmbim1, Tmcc3, Tmem140, Tmem144, Tmem164, Tmem176a, Tmem38b, Tmtc1, Tnik, Tnks, Tnpo1, Trmt5, Tsc22d3, Tspyl4, Ttll7, Ttr, Tyw1, Uap1, Ubr2, Uchl1, Ucp2, Ugt1a2, Uvrag, Vgll3, Vwf, Wdr3, Xdh, Xpa, Ypel2, Ypel3 (PMID 20003209)
- Yy1, Zbtb11, Zbtb16, Zbtb44, Zfp236, Zfp346, Zfp451, Zmym5, Zranb3 (PMID 20003209)
- A2m, Actg2, Ap1b1, Apex1, Hap1, Apoa2, Arf4, Asns, Ccnd1, Cps1, Dctn5, Dnajb9, Dnmt3b, Dxo, Edem1, Eif2ak3, Erp29, Fabp5, Farp1, Fen1, H2ax, Hamp, Hmgcs1, Hsp90aa1, Hspa5, Hsph1, Il1b, Kras, Krt18, Mlh1, Mmp14, Nars1, Nbn, Nme6, Pdia4, Pex2, Psen1, Rab1a, Rab33b, Rangap1, Saa1, Saa4, Zfyve9, Selenop, Serpina7, Sqle, Srm, Stat3, Tdg, Tnfrsf12a, Ubb, Ugdh, Ung, Zfp207, Zw10 (PMID 21335049)
- Ada, Ang, Ccng2, Cdkn1a, Ddit4, Fos, Gem, Lcn2, Map3k6, Map3k8, Mmp3, Mt2, Myh7, Nox4, Osmr, Pla2g7, S100a8, S100a9, S1pr1, Serpina3n, Socs3, Tgfbr2, Trp53inp1 (PMID 18089841)
- Atf3, Calr, Ccl2, Ddit3, Ddost, Derl2, Dnajb11, Gadd45g, Il6, Lman1, Nucb2, P4hb, Pdia6, Piga, Rpn1, Sdf2l1, Stt3a (PMID 21823215)
- Fosl1, Fosl2, Jun, Junb (PMID 21177286)
- Acta2, Hdac1, Hdac6 (PMID 38735590)
- Adam17, Brd4, Tnf (PMID 37528096)
- Nr4a3, Ppargc1a, Sik1 (PMID 34601065)
- Col1a1, Col3a1 (PMID 31009642)
- Rapgef3, Rapgef4 (PMID 17557924)
- Cdk1 (PMID 9593584)
- Grk2 (PMID 9788834)
- Nppa (PMID 11299230)
- Nppb (PMID 11804996)
- Pck1 (PMID 9518257)
- REN (PMID 21424707)
- Tgfb1 (PMID 21854795)
- Vegfa (PMID 10788502)

Isoproterenol results in decreased expression of mRNA:
- Actb, Adra1b, Aen, Agbl5, Aif1, Ak4, Akap1, Akt1, Aldh2, Angptl2, Anp32a, Arf2, Arhgap18, Asap1, Asph, Atp5f1a, Atp6v1e1, Auts2, Brd4, Cadm4, Calm3, Ccnd1, Cd74, Cdc42ep3, Cdh13, Cenpa, Cirbp, Cited4, Clcn3, Clip4, Clpb, Col15a1, Cryba4, Ctnnbip1, Cux2, Cxcl9, Cxxc5, Cyp26b1, Dbp, Dcakd, Dhcr24, Dhrs7, Dhrs7c, Dnmt3a, Doc2g, Dsg2, Dusp8, Eef1akmt1, Egr1, Eif4e, Eno1, Fblim1, Fbxw7, Fgf16, Fkbp4, Fus, Gpcpd1, H2-Aa, H2-Ab1, H2-DMa, H2-Eb1, H2-T24, Haghl, Hes1, Hif1a, Hipk2, Hk2, Hlf, Hnrnph3, Hnrnpr, Hopx, Hs2st1, Hsp90b1, Hspa8, Hspg2, Hyou1, Ifngr2, Igf1, Immt, Ipo13, Irx4, Itk, Itpkb, Jarid2, Kcnb1, Kcnd2, Kcne1, Kdm6b, Kdr, Kif1b, Klhdc8a, Klra1, Kmt5a, Krt222, Ky, Lamb1, Lbh, Lgi1, Lgr6, Lmod3, Lrat, Lsm3, Mccc2, Mdga1, Mef2c, Meig1, Metrn, Mgl2, Mgll, Mix23, Mlf1, Mmd, Mmp15, Mrpl41, Mrpl45, Mtss1, Mycn, Myh7b, Nabp1, Nes, Nfic, Nherf4, Nmrk2, Npm3, Nr4a1, Ntf3, Oaz2, Otub1, Palld, Paqr9, Pde4a, Pdxdc1, Per3, Phlda1, Pitpnc1, Plxnd1, Ppargc1b, Ppif, Ppm1j, Ppp1r14c, Prmt1, Prnd, Prox1, Ramp1, Rbbp4, Rbmx, Reep1, Retnla, Rnf207, Rpl27a (PMID 20003209)
- Rrad, Scn4b, Scube2, Set, Sh3kbp1, Siva1, Slc25a10, Slc36a2, Smoc2, Smtn, Snapin, Snrpf, Sorcs2, Sphk2, Spta1, Srsf2, Stat5a, Tcf3, Tfrc, Thoc3, Tmem141, Tmod4, Tmx1, Tpm1, Trak1, Trim7, Tsc22d4, Tsfm, Tuba1b, Tuba4a, Tuba8, Tubb2a, Tubb5, Txndc5, U2af1, Ubc, Uqcc1, Wfdc1, Zfp428 (PMID 20003209)
- Abcc3, Add3, Aldh3a2, Angptl6, Bag1, Bok, Casp6, Ccl3, Cdh2, Col5a1, Ctsb, Cyp2j6, Dhrs3, Dlat, Eif4a2, Fbxo9, Gclc, Gclm, Gpam, Gsto1, Hsd3b1, Hsd3b2, Htra2, Id1, Il18, Lpl, Map3k5, Nbn, Nfkbia, Npm1, Nqo2, Phlda3, Prkcb, Prodh, Ptprd, Qdpr, Rfc5, Rpl37a, Rps26, Rps27a, Rps3a1, Smad1, Snrpb, Sord, Spp1, Sult1b1, Tk1, Tmsb4x, Txn1, Vcam1, Vegfa, Vim (PMID 21335049)
- Acta2, Gja1, Smyd1 (PMID 18089841)
- Adrb1, Adrb2, Agtr1a (PMID 17350036)
- Alpk3, Mir384 (PMID 35510648)
- Col2a1, Sox6 (PMID 21177286)
- Derl3, Pigb (PMID 21823215)
- Ppara, Pparg (PMID 21854795)

Isoproterenol results in increased expression of protein:
- Col1a1, Col3a1, Myh6, Nppa, Nppb (PMID 31009642)
- Fos, Fosl1, Fosl2, Jun, Junb (PMID 21177286)
- Acta2, Hdac1, Hdac6, Tnf (PMID 38735590)
- Bax, Bnip1, Clu (PMID 15052282)
- Brd4, Myh7, Nox4 (PMID 37528096)
- Agt, Il6 (PMID 19023134)
- Fabp3, Tnni3 (PMID 19549929)
- Rela, Tgfb1 (PMID 21854795)
- Bcl2l11 (PMID 14996839)
- Casp3 (PMID 31712309)
- Cdk1 (PMID 9593584)
- Got1 (PMID 38369011)
- Grk2 (PMID 9788834)
- S1pr1 (PMID 18089841)
- Slc6a1 (PMID 30170018)
- Sox9 (PMID 35586685)

Isoproterenol results in increased phosphorylation of protein:
- Akt1, Foxo1 (PMID 15618457)
- Atf2, Mapk14 (PMID 18089841)
- Gsk3b, Hdac2 (PMID 31009642)
- Mapk1, Mapk3 (PMID 21177286)
- Acaca (PMID 18390901)
- Creb1 (PMID 17141199)
- Lipe (PMID 21042876)
- Mapk8 (PMID 20562518)
- Prkaa2 (PMID 38369011)
- Rps6kb1 (PMID 18812163)

Isoproterenol results in increased activity of protein:
- Mapk1, Mapk3 (PMID 19002953)
- Adrb2 (PMID 18820136)
- Cxcr2 (PMID 15477226)
- Cyp2a5 (PMID 11162586)
- Odc1 (PMID 10354516)
- Pik3cg (PMID 15178407)

Isoproterenol results in decreased expression of protein:
- Col2a1, Sox6 (PMID 21177286)
- Alpk3 (PMID 35510648)
- Bcl2 (PMID 15052282)
- Cat (PMID 12708743)

Isoproterenol results in decreased expression of:
- Adrb1, Adrb2 (PMID 12963636)
- MIR133A1 (PMID 19893015)
- Thy1 (PMID 7558147)

Isoproterenol results in increased secretion of protein:
- Alb (PMID 38369011)
- Il6 (PMID 17141199)
- Lep (PMID 25111128)
- REN (PMID 3515047)

Isoproterenol results in increased expression of:
- Il1b, Il6, Tnf (PMID 15302781)

Isoproterenol results in increased activity of:
- Mmp2, Mmp9 (PMID 18089841)

Isoproterenol results in decreased secretion of protein:
- Il6 (PMID 16835395)

Isoproterenol results in increased cleavage of protein:
- Parp1 (PMID 31712309)

Interactions in context:
- triacsin C inhibits the reaction [Isoproterenol results in increased phosphorylation of ACACA protein] (PMID 18390901)
- EGR1 protein affects the reaction [[Phenylephrine co-treated with Isoproterenol] results in increased expression of ACTA1 mRNA] (PMID 10710348)
- [Phenylephrine co-treated with Isoproterenol] results in increased expression of ACTA1 mRNA (PMID 10710348)
- Doxycycline inhibits the reaction [Isoproterenol results in decreased expression of ACTA2 mRNA] (PMID 18089841)
- Vorinostat analog inhibits the reaction [Isoproterenol results in increased expression of ACTA2 mRNA] (PMID 38735590)
- Vorinostat analog inhibits the reaction [Isoproterenol results in increased expression of ACTA2 protein] (PMID 38735590)
- Doxycycline inhibits the reaction [Isoproterenol results in increased expression of ADA mRNA] (PMID 18089841)
- bellidifolin inhibits the reaction [Isoproterenol results in increased expression of ADAM17 mRNA] (PMID 37528096)
- ADCY5 protein results in increased susceptibility to Isoproterenol (PMID 12869393, 23536361)
- [ADCY5 protein results in increased susceptibility to Isoproterenol] which results in decreased expression of SOD2 protein (PMID 23536361)
- SOD2 protein inhibits the reaction [ADCY5 protein results in increased susceptibility to Isoproterenol] (PMID 23536361)
- ADCY6 protein affects the susceptibility to Isoproterenol (PMID 12393090)
- ADRA1B protein affects the reaction [Isoproterenol results in increased abundance of Cyclic AMP] (PMID 12649302)
- [ADRB3 affects the expression of ADRB1 mRNA] which affects the susceptibility to Isoproterenol (PMID 11159692)
- ADRB2 protein affects the reaction [Isoproterenol results in increased expression of IL18 mRNA] (PMID 15178407)
- CAV1 protein promotes the reaction [Isoproterenol results in increased activity of ADRB2 protein] (PMID 18820136)
- [GNA15 protein results in increased susceptibility to Isoproterenol] which results in increased activity of ADRB2 protein (PMID 9875846)
- ICI 118551 inhibits the reaction [Isoproterenol results in increased activity of ADRB2 protein] (PMID 18820136)
- adenosine-3',5'-cyclic phosphorothioate inhibits the reaction [Isoproterenol promotes the reaction [Dexamethasone results in increased expression of AGT protein]] (PMID 7843740)
- ICI 118551 inhibits the reaction [Isoproterenol promotes the reaction [Dexamethasone results in increased expression of AGT protein]] (PMID 7843740)
- Isoproterenol promotes the reaction [Dexamethasone results in increased expression of AGT protein] (PMID 7843740)
- Propranolol inhibits the reaction [Isoproterenol promotes the reaction [Dexamethasone results in increased expression of AGT protein]] (PMID 7843740)
- 2-(4-morpholinyl)-8-phenyl-4H-1-benzopyran-4-one inhibits the reaction [Isoproterenol results in increased phosphorylation of and results in increased activity of AKT1 protein] (PMID 15178407)
- Isoproterenol results in increased phosphorylation of and results in increased activity of AKT1 protein (PMID 15178407)
- plantamajoside inhibits the reaction [Isoproterenol results in increased phosphorylation of AKT1 protein] (PMID 31009642)
- swietenine inhibits the reaction [Isoproterenol results in increased phosphorylation of AKT1 protein] (PMID 32686902)
- Valsartan inhibits the reaction [Isoproterenol results in increased phosphorylation of AKT1 protein] (PMID 31009642)
- Wortmannin inhibits the reaction [Isoproterenol results in increased phosphorylation of and results in increased activity of AKT1 protein] (PMID 15178407)
- MIR384 mRNA inhibits the reaction [Isoproterenol results in decreased expression of ALPK3 mRNA] (PMID 35510648)
- Doxycycline inhibits the reaction [Isoproterenol results in increased expression of ANG mRNA] (PMID 18089841)
- ANXA1 affects the reaction [Isoproterenol results in decreased secretion of IL6 protein] (PMID 16835395)
- Doxycycline inhibits the reaction [Isoproterenol results in increased phosphorylation of ATF2 protein] (PMID 18089841)
- BMP10 protein inhibits the reaction [Isoproterenol results in increased cleavage of PARP1 protein] (PMID 31712309)
- BMP10 protein inhibits the reaction [Isoproterenol results in increased expression of CASP3 protein] (PMID 31712309)
- BMP10 protein inhibits the reaction [Isoproterenol results in increased expression of COL1A1 protein] (PMID 31712309)
- BMP10 protein inhibits the reaction [Isoproterenol results in increased expression of COL3A1 protein] (PMID 31712309)
- BMP10 protein results in decreased susceptibility to Isoproterenol (PMID 31712309)
- STAT3 protein affects the reaction [BMP10 protein inhibits the reaction [Isoproterenol results in increased expression of CASP3 protein]] (PMID 31712309)
- bellidifolin inhibits the reaction [Isoproterenol results in increased expression of BRD4 mRNA] (PMID 37528096)
- bellidifolin inhibits the reaction [Isoproterenol results in increased expression of BRD4 protein] (PMID 37528096)
- Isoproterenol inhibits the reaction [Cisplatin results in increased cleavage of and results in increased activity of CASP3 protein] (PMID 21745194)
- RAPGEF3 mutant form inhibits the reaction [Isoproterenol inhibits the reaction [Cisplatin results in increased cleavage of and results in increased activity of CASP3 protein]] (PMID 21745194)
- Isoproterenol inhibits the reaction [Lipopolysaccharides results in increased secretion of CCL3 protein] (PMID 9863660)
- Doxycycline inhibits the reaction [Isoproterenol results in increased expression of CCNG2 mRNA] (PMID 18089841)
- Isoproterenol promotes the reaction [CD38 gene mutant form results in increased activity of REN protein] (PMID 23343681)
- Atenolol inhibits the reaction [Isoproterenol results in increased expression of CDK1 mRNA] (PMID 9593584)
- Doxycycline inhibits the reaction [Isoproterenol results in increased expression of CDKN1A mRNA] (PMID 18089841)
- Isoproterenol results in increased expression of and results in decreased degradation of CIDEC protein (PMID 21097823)
- KT 5720 inhibits the reaction [Isoproterenol results in increased expression of CIDEC protein] (PMID 21097823)
- celastrol methyl ester inhibits the reaction [Isoproterenol results in increased expression of COL1A1 mRNA] (PMID 37269933)
- plantamajoside inhibits the reaction [Isoproterenol results in increased expression of COL1A1 mRNA] (PMID 31009642)
- plantamajoside inhibits the reaction [Isoproterenol results in increased expression of COL1A1 protein] (PMID 31009642)
- Valsartan inhibits the reaction [Isoproterenol results in increased expression of COL1A1 mRNA] (PMID 31009642)
- Valsartan inhibits the reaction [Isoproterenol results in increased expression of COL1A1 protein] (PMID 31009642)
- Vorinostat analog inhibits the reaction [Isoproterenol results in increased expression of COL1A1 mRNA] (PMID 38735590)
- Vorinostat analog inhibits the reaction [Isoproterenol results in increased expression of COL1A1 protein] (PMID 38735590)
- DUSP1 protein inhibits the reaction [Isoproterenol results in decreased expression of COL2A1 mRNA] (PMID 21177286)
- DUSP1 protein inhibits the reaction [Isoproterenol results in decreased expression of COL2A1 protein] (PMID 21177286)
- JUNB protein promotes the reaction [Isoproterenol results in decreased expression of COL2A1 mRNA] (PMID 21177286)
- MAP2K1 protein promotes the reaction [Isoproterenol results in decreased expression of COL2A1 mRNA] (PMID 21177286)
- MAP2K1 protein promotes the reaction [Isoproterenol results in decreased expression of COL2A1 protein] (PMID 21177286)
- [N-(2-(4-bromocinnamylamino)ethyl)-5-isoquinolinesulfonamide co-treated with U 0126] inhibits the reaction [Isoproterenol results in decreased expression of COL2A1 mRNA] (PMID 21177286)
- [N-(2-(4-bromocinnamylamino)ethyl)-5-isoquinolinesulfonamide co-treated with U 0126] inhibits the reaction [Isoproterenol results in decreased expression of COL2A1 protein] (PMID 21177286)
- N-(2-(4-bromocinnamylamino)ethyl)-5-isoquinolinesulfonamide inhibits the reaction [Isoproterenol results in decreased expression of COL2A1 mRNA] (PMID 21177286)
- N-(2-(4-bromocinnamylamino)ethyl)-5-isoquinolinesulfonamide inhibits the reaction [Isoproterenol results in decreased expression of COL2A1 protein] (PMID 21177286)
- Propranolol inhibits the reaction [Isoproterenol results in decreased expression of COL2A1 mRNA] (PMID 21177286)
- Propranolol inhibits the reaction [Isoproterenol results in decreased expression of COL2A1 protein] (PMID 21177286)
- U 0126 inhibits the reaction [Isoproterenol results in decreased expression of COL2A1 mRNA] (PMID 21177286)
- U 0126 inhibits the reaction [Isoproterenol results in decreased expression of COL2A1 protein] (PMID 21177286)
- plantamajoside inhibits the reaction [Isoproterenol results in increased expression of COL3A1 mRNA] (PMID 31009642)
- plantamajoside inhibits the reaction [Isoproterenol results in increased expression of COL3A1 protein] (PMID 31009642)
- Valsartan inhibits the reaction [Isoproterenol results in increased expression of COL3A1 mRNA] (PMID 31009642)
- Valsartan inhibits the reaction [Isoproterenol results in increased expression of COL3A1 protein] (PMID 31009642)
- oxophenylarsine inhibits the reaction [Isoproterenol results in increased phosphorylation of CREB1 protein] (PMID 17141199)
- CSK protein promotes the reaction [Isoproterenol results in increased abundance of Cyclic AMP] (PMID 1699227)
- Isoproterenol inhibits the reaction [CSK protein promotes the reaction [Epinephrine results in increased abundance of Cyclic AMP]] (PMID 1699227)
- Doxycycline inhibits the reaction [Isoproterenol results in increased expression of DDIT4 mRNA] (PMID 18089841)
- DMD gene mutant form promotes the reaction [ITGB1 gene affects the susceptibility to Isoproterenol] (PMID 18340010)
- DUSP1 protein inhibits the reaction [Isoproterenol results in increased phosphorylation of MAPK1 protein] (PMID 21177286)
- DUSP1 protein inhibits the reaction [Isoproterenol results in increased phosphorylation of MAPK3 protein] (PMID 21177286)
- EGR1 protein affects the reaction [[Isoproterenol co-treated with Phenylephrine] results in increased expression of SLC8A1 mRNA] (PMID 15621046)
- EGR1 protein affects the reaction [[Isoproterenol co-treated with Phenylephrine] results in increased expression of SLC8A1 protein] (PMID 15621046)
- EGR1 protein affects the reaction [[Phenylephrine co-treated with Isoproterenol] results in increased expression of JUN mRNA] (PMID 10710348)
- EGR1 protein affects the reaction [[Phenylephrine co-treated with Isoproterenol] results in increased expression of NAB2 mRNA] (PMID 10710348)
- EGR1 protein affects the reaction [[Phenylephrine co-treated with Isoproterenol] results in increased expression of NPPA mRNA] (PMID 10710348)
- EGR1 protein affects the reaction [[Phenylephrine co-treated with Isoproterenol] results in increased expression of SP1 mRNA] (PMID 10710348)
- Doxycycline inhibits the reaction [Isoproterenol results in increased expression of FOS mRNA] (PMID 18089841)
- [N-(2-(4-bromocinnamylamino)ethyl)-5-isoquinolinesulfonamide co-treated with U 0126] inhibits the reaction [Isoproterenol results in increased expression of FOS mRNA] (PMID 21177286)
- [Phenylephrine co-treated with Isoproterenol] results in increased expression of FOS mRNA (PMID 10710348)
- U 0126 inhibits the reaction [Isoproterenol results in increased expression of FOS mRNA] (PMID 21177286)
- [N-(2-(4-bromocinnamylamino)ethyl)-5-isoquinolinesulfonamide co-treated with U 0126] inhibits the reaction [Isoproterenol results in increased expression of FOSL1 mRNA] (PMID 21177286)
- N-(2-(4-bromocinnamylamino)ethyl)-5-isoquinolinesulfonamide inhibits the reaction [Isoproterenol results in increased expression of FOSL1 mRNA] (PMID 21177286)
- U 0126 inhibits the reaction [Isoproterenol results in increased expression of FOSL1 mRNA] (PMID 21177286)
- [N-(2-(4-bromocinnamylamino)ethyl)-5-isoquinolinesulfonamide co-treated with U 0126] inhibits the reaction [Isoproterenol results in increased expression of FOSL2 mRNA] (PMID 21177286)
- U 0126 inhibits the reaction [Isoproterenol results in increased expression of FOSL2 mRNA] (PMID 21177286)
- [Phenylephrine co-treated with Isoproterenol] results in increased expression of GATA4 mRNA (PMID 10710348)
- Doxycycline inhibits the reaction [Isoproterenol results in increased expression of GEM mRNA] (PMID 18089841)
- Doxycycline inhibits the reaction [Isoproterenol results in decreased expression of GJA1 mRNA] (PMID 18089841)
- GNA15 protein results in increased susceptibility to Isoproterenol (PMID 9875846)
- plantamajoside inhibits the reaction [Isoproterenol results in increased phosphorylation of GSK3B protein] (PMID 31009642)
- Valsartan inhibits the reaction [Isoproterenol results in increased phosphorylation of GSK3B protein] (PMID 31009642)
- Vorinostat analog inhibits the reaction [Isoproterenol results in increased expression of HDAC1 mRNA] (PMID 38735590)
- Vorinostat analog inhibits the reaction [Isoproterenol results in increased expression of HDAC1 protein] (PMID 38735590)
- plantamajoside inhibits the reaction [Isoproterenol results in increased phosphorylation of HDAC2 protein] (PMID 31009642)
- Valsartan inhibits the reaction [Isoproterenol results in increased phosphorylation of HDAC2 protein] (PMID 31009642)
- Vorinostat analog inhibits the reaction [Isoproterenol results in increased expression of HDAC6 mRNA] (PMID 38735590)
- Vorinostat analog inhibits the reaction [Isoproterenol results in increased expression of HDAC6 protein] (PMID 38735590)
- IER3 protein affects the reaction [Isoproterenol results in increased abundance of Cyclic AMP] (PMID 20713914)
- IER3 protein affects the susceptibility to Isoproterenol (PMID 20713914)
- Pertussis Toxin affects the reaction [IER3 protein affects the reaction [Isoproterenol results in increased abundance of Cyclic AMP]] (PMID 20713914)
- Pertussis Toxin affects the reaction [IER3 protein affects the susceptibility to Isoproterenol] (PMID 20713914)
- Isoproterenol promotes the reaction [Lipopolysaccharides results in increased expression of IL10 protein] (PMID 9038718)
- benzyloxycarbonylleucyl-leucyl-leucine aldehyde inhibits the reaction [Isoproterenol results in increased secretion of IL18 protein] (PMID 15178407)
- ICI 118551 inhibits the reaction [Isoproterenol results in increased expression of IL18 mRNA] (PMID 15178407)
- ICI 118551 inhibits the reaction [Isoproterenol results in increased expression of IL18 protein] (PMID 15178407)
- Isoproterenol results in increased expression of and results in increased secretion of IL18 protein (PMID 15178407)
- Isoproterenol results in increased expression of and results in increased stability of IL18 mRNA (PMID 15178407)
- Pertussis Toxin inhibits the reaction [Isoproterenol results in increased secretion of IL18 protein] (PMID 15178407)
- pyrrolidine dithiocarbamic acid inhibits the reaction [Isoproterenol results in increased expression of and results in increased secretion of IL18 protein] (PMID 15178407)
- pyrrolidine dithiocarbamic acid inhibits the reaction [Isoproterenol results in increased expression of IL18 mRNA] (PMID 15178407)
- Wortmannin inhibits the reaction [Isoproterenol results in increased secretion of IL18 protein] (PMID 15178407)
- SB 206553 inhibits the reaction [Isoproterenol results in increased expression of IL1B] (PMID 15302781)
- ZD 7155 inhibits the reaction [Isoproterenol results in increased expression of IL1B protein] (PMID 19023134)
- biochanin A inhibits the reaction [Isoproterenol results in increased expression of IL6 mRNA] (PMID 37016276)
- Genistein promotes the reaction [Isoproterenol results in increased secretion of IL6 protein] (PMID 17141199)
- Isoproterenol promotes the reaction [Lipopolysaccharides results in increased expression of IL6 protein] (PMID 9038718)
- oxophenylarsine inhibits the reaction [Isoproterenol results in increased secretion of IL6 protein] (PMID 17141199)
- SB 206553 inhibits the reaction [Isoproterenol results in increased expression of IL6] (PMID 15302781)
- Vorinostat analog inhibits the reaction [Isoproterenol results in increased expression of IL6 mRNA] (PMID 38735590)
- Vorinostat analog inhibits the reaction [Isoproterenol results in increased expression of IL6 protein] (PMID 38735590)
- ZD 7155 inhibits the reaction [Isoproterenol results in increased expression of IL6 protein] (PMID 19023134)
- [N-(2-(4-bromocinnamylamino)ethyl)-5-isoquinolinesulfonamide co-treated with U 0126] inhibits the reaction [Isoproterenol results in increased expression of JUN mRNA] (PMID 21177286)
- N-(2-(4-bromocinnamylamino)ethyl)-5-isoquinolinesulfonamide inhibits the reaction [Isoproterenol results in increased expression of JUN mRNA] (PMID 21177286)
- [Phenylephrine co-treated with Isoproterenol] results in increased expression of JUN mRNA (PMID 10710348)
- JUNB protein promotes the reaction [Isoproterenol results in decreased expression of SOX6 mRNA] (PMID 21177286)
- JUNB protein promotes the reaction [Isoproterenol results in decreased expression of SOX6 protein] (PMID 21177286)
- [N-(2-(4-bromocinnamylamino)ethyl)-5-isoquinolinesulfonamide co-treated with U 0126] inhibits the reaction [Isoproterenol results in increased expression of JUNB mRNA] (PMID 21177286)
- N-(2-(4-bromocinnamylamino)ethyl)-5-isoquinolinesulfonamide inhibits the reaction [Isoproterenol results in increased expression of JUNB mRNA] (PMID 21177286)
- U 0126 inhibits the reaction [Isoproterenol results in increased expression of JUNB mRNA] (PMID 21177286)
- Doxycycline inhibits the reaction [Isoproterenol results in increased expression of LCN2 mRNA] (PMID 18089841)
- LEPR protein affects the susceptibility to Isoproterenol (PMID 36776448)
- Sirolimus promotes the reaction [Isoproterenol results in increased phosphorylation of LIPE protein] (PMID 21042876)
- MAP2K1 protein promotes the reaction [Isoproterenol results in increased phosphorylation of MAPK1 protein] (PMID 21177286)
- MAP2K1 protein promotes the reaction [Isoproterenol results in increased phosphorylation of MAPK3 protein] (PMID 21177286)
- Doxycycline inhibits the reaction [Isoproterenol results in increased expression of MAP3K6 mRNA] (PMID 18089841)
- Doxycycline inhibits the reaction [Isoproterenol results in increased expression of MAP3K8 mRNA] (PMID 18089841)
- Doxycycline inhibits the reaction [Isoproterenol results in increased phosphorylation of MAPK14 protein] (PMID 18089841)
- candesartan inhibits the reaction [Isoproterenol results in increased phosphorylation of MAPK8 protein] (PMID 20562518)
- Doxycycline inhibits the reaction [Isoproterenol results in increased activity of MMP2] (PMID 18089841)
- Isoproterenol results in increased expression of and results in increased activity of MMP2 protein (PMID 37016276)
- Doxycycline inhibits the reaction [Isoproterenol results in increased expression of MMP3 mRNA] (PMID 18089841)
